KLC1: pathway-derived functional interactions
Reactome functional interaction network. Organism: Homo sapiens.

KLC1 is acted on by [catalysis] BACE1.
KLC1 is functionally linked, without direction, to [same complex, shared input] ACTR10, ACTR1A, APP, ARCN1, CAPZA1, CAPZA2, CAPZA3, CAPZB, CDC42, COPA, COPB1, COPB2, COPE, COPG1, COPG2, COPZ1, COPZ2, DCTN1, DCTN2, DCTN3, DCTN4, DCTN5, DCTN6, KDELR1, KDELR2, KDELR3, KIF5A, KTN1, RAB1B, RAC1, RHOA, RHOG, SEC22B, SURF4, TMED10, TMED2, TMED3, TMED7, TMED9.
KLC1 is functionally linked, without direction, to [shared input] ACTR1B, BNIP1, DYNC1H1, DYNC1I1, DYNC1I2, DYNC1LI1, DYNC1LI2, DYNLL1, DYNLL2, HLA-DPA1, HLA-DPB1, HLA-DQA1, HLA-DQA2, HLA-DQB1, HLA-DQB2, HLA-DRA, HLA-DRB1, HLA-DRB3, HLA-DRB4, HLA-DRB5, NBAS, OSBPL1A, RAB7A, RILP, RINT1, SPTBN2, STX18, USE1, ZW10.
KLC1 is inhibited by (-) [inhibition, same complex, shared input] SPAG9.
KLC1 is inhibited by (-) [inhibition] ARF6.